One subsystem of iECIAI1_1343, a genome-scale metabolic model of Escherichia coli IAI1: 22 reactions and 32 genes.
The model file names no subsystems; reactions are grouped by the subsystem or pathway that their identifiers have in BiGG, VMH, KEGG or MetaCyc, so a group may be only a fragment of its pathway.

- D-Glycerate 2-phosphate <=> H2O + Phosphoenolpyruvate in the cytosol. Enolase (EC 4.2.1.11), encoded by eno.
- ADP C10H12N5O10P2 + H+ + Phosphoenolpyruvate => ATP C10H12N5O13P3 + Pyruvate in the cytosol. Pyruvate kinase (EC 2.7.1.40), encoded by pykA or pykF.
- Coenzyme A + Nicotinamide adenine dinucleotide + Pyruvate => Acetyl-CoA + CO2 + Nicotinamide adenine dinucleotide - reduced in the cytosol. Pyruvate dehydrogenase (EC 1.8.1.4, 1.2.1.51, 1.2.4.1, 2.3.1.12), encoded by aceE and aceF and lpd.
- ATP C10H12N5O13P3 + H2O + Pyruvate => AMP C10H12N5O7P + 2 H+ + Phosphoenolpyruvate + Phosphate in the cytosol. Phosphoenolpyruvate synthase (EC 2.7.9.2), encoded by pps.
- D-Glycerate 2-phosphate <=> 3-Phospho-D-glycerate in the cytosol. Phosphoglycerate mutase (EC 5.4.2.1, 5.4.2.11, 5.4.2.12), encoded by gpmI or ytjC or gpmA.
- 3-Phospho-D-glycerate + ATP C10H12N5O13P3 <=> 3-Phospho-D-glyceroyl phosphate + ADP C10H12N5O10P2 in the cytosol. Phosphoglycerate kinase (EC 2.7.2.3), encoded by pgk.
- Glyceraldehyde 3-phosphate + Nicotinamide adenine dinucleotide + Phosphate <=> 3-Phospho-D-glyceroyl phosphate + H+ + Nicotinamide adenine dinucleotide - reduced in the cytosol. Glyceraldehyde-3-phosphate dehydrogenase (EC 1.2.1.12, 1.2.1.59), encoded by gapA.
- D-Glucose 1-phosphate + H2O => D-Glucose + Phosphate in the periplasm. Glucose-1-phosphatase (EC 3.1.3.10), encoded by agp.
- D-Fructose 1,6-bisphosphate <=> Dihydroxyacetone phosphate + Glyceraldehyde 3-phosphate in the cytosol. Fructose-bisphosphate aldolase (EC 4.1.2.13), encoded by fbaB or ydjI or fbaA.
- Dihydroxyacetone phosphate <=> Glyceraldehyde 3-phosphate in the cytosol. Triose-phosphate isomerase (EC 5.3.1.1), encoded by tpiA.
- D-Fructose 6-phosphate <=> Dihydroxyacetone + Glyceraldehyde 3-phosphate in the cytosol. Fructose 6-phosphate aldolase (EC 4.1.2), encoded by fsaA or fsaB.
- D-Fructose 1,6-bisphosphate + H2O => D-Fructose 6-phosphate + Phosphate in the cytosol. Fructose-bisphosphatase (EC 3.1.3.11), encoded by glpX or fbp or yggF.
- ATP C10H12N5O13P3 + D-Fructose 6-phosphate => ADP C10H12N5O10P2 + D-Fructose 1,6-bisphosphate + H+ in the cytosol. Phosphofructokinase (EC 2.7.1.11), encoded by pfkA or pfkB.
- D-Glucose 6-phosphate <=> D-Fructose 6-phosphate in the cytosol. Glucose-6-phosphate isomerase (EC 5.3.1.9), encoded by pgi.
- ADPglucose C16H23N5O15P2 => ADP C10H12N5O10P2 + Glycogen C6H10O5 + H+ in the cytosol. Glycogen synthase (ADPGlc) (EC 2.4.1.21), encoded by glgA.
- Glycogen C6H10O5 + Phosphate => D-Glucose 1-phosphate in the cytosol. Glycogen phosphorylase, encoded by malP.
- ATP C10H12N5O13P3 + D-Glucose 1-phosphate + H+ => ADPglucose C16H23N5O15P2 + Diphosphate in the cytosol. Glucose-1-phosphate adenylyltransferase (EC 2.7.7.27), encoded by glgC.
- Glycogen C6H10O5 => Branching glycogen in the cytosol. 1,4-alpha-glucan branching enzyme (glycogen -> bglycogen) (EC 2.4.1.18), encoded by glgB.
- Branching glycogen + Phosphate => D-Glucose 1-phosphate in the cytosol. Glycogen phosphorylase (EC 2.4.1.1), encoded by malP.
- Branching glycogen => Glycogen C6H10O5 in the cytosol. Glycogen debranching enzyme (bglycogen -> glycogen) (EC 2.4.1.18), encoded by glgX.
- ATP C10H12N5O13P3 + D-Glucose => ADP C10H12N5O10P2 + D-Glucose 6-phosphate + H+ in the cytosol. Hexokinase (D-glucose:ATP) (EC 2.7.1.1, 2.7.1.2), encoded by glk.
- D-Glucose 6-phosphate + H2O => D-Glucose + Phosphate in the cytosol. Glucose-6-phosphate phosphatase (EC 3.1.3.9, 3.1.3.58), encoded by ybiV.

Genes: fbaB, ydjI, fbaA, glpX, fbp, yggF, eno, gapA, glgA, glgC, glk, aceE, aceF, lpd, pfkA, pfkB, pgi, pgk, gpmI, ytjC, gpmA, pykA, pykF, tpiA, malP, agp, fsaA, fsaB, ybiV, glgB, glgX, pps

Subsystem: Glycolysis / Gluconeogenesis